C1a-C1x:*-C8y:N1y-N1y; C8x-C8y:*-C1x:C8y+C8y-C8y+C8y
KEGG reaction class RC01006 (atom-type changes at the reaction centre, the different atoms and the matched atoms)

## Substrate-product pairs
* (S)-Reticuline / (S)-Scoulerine

## Reactions
* (S)-Reticuline + Oxygen <=> (S)-Scoulerine + Hydrogen peroxide (R03831)

## Pathways
* Isoquinoline alkaloid biosynthesis (rn00950)
* Metabolic pathways (rn01100)
* Biosynthesis of secondary metabolites (rn01110)

## Orthologs
* reticuline oxidase [EC:1.21.3.3] (K00307)
